Lipopolysaccharides (part 11 of 14)
Rattus norvegicus, Comparative Toxicogenomics Database, MeSH D008070

- Calcitriol inhibits the reaction [[Lipopolysaccharides co-treated with Glucose] results in decreased expression of VDR mRNA] (PMID 21788014)
- Calcitriol inhibits the reaction [[Lipopolysaccharides co-treated with Glucose] results in decreased expression of VDR protein] (PMID 21788014)
- [Lipopolysaccharides co-treated with Glucose] results in decreased expression of VDR mRNA (PMID 21788014)
- [Lipopolysaccharides co-treated with Glucose] results in decreased expression of VDR protein (PMID 21788014)
- 4-phenylbutyric acid inhibits the reaction [[Lipopolysaccharides co-treated with Galactosamine] results in increased expression of VEGFA mRNA] (PMID 28844859)
- [Lipopolysaccharides co-treated with Galactosamine] results in increased expression of VEGFA mRNA (PMID 28844859)
- [Lipopolysaccharides co-treated with Ranitidine] results in increased expression of VEGFA mRNA (PMID 16415329)
- [Lipopolysaccharides co-treated with Ranitidine] results in increased expression of ZBTB10 mRNA (PMID 16415329)
- Ranitidine promotes the reaction [Lipopolysaccharides results in increased expression of ZFYVE27 mRNA] (PMID 16415329)

Effects on cell and tissue processes:
- dexamethasone 21-phosphate inhibits the reaction [Lipopolysaccharides results in increased apoptotic chromosome condensation], in Lung, Alveolar Epithelial Cells (PMID 36996615)
- Lipopolysaccharides results in increased apoptotic chromosome condensation, in CA3 Region, Hippocampal, Neurons (PMID 34464015)
- Lipopolysaccharides results in increased apoptotic chromosome condensation, in Lung, Alveolar Epithelial Cells (PMID 36996615)
- Lipopolysaccharides results in increased apoptotic DNA fragmentation, in Macrophages (PMID 7534305)
- 2-(4-morpholinyl)-8-phenyl-4H-1-benzopyran-4-one inhibits the reaction [ginsenoside Rg1 inhibits the reaction [Lipopolysaccharides results in increased apoptotic process]], in Myocytes, Cardiac, Cell Line (PMID 34859534)
- Acetylcysteine inhibits the reaction [[Lipopolysaccharides co-treated with Cycloheximide] results in increased apoptotic process], in Hepatocytes, Cell Line, Tumor (PMID 15258469)
- alpha-Tocopherol affects the reaction [[Lipopolysaccharides co-treated with Cycloheximide] results in increased apoptotic process], in Hepatocytes, Cell Line, Tumor (PMID 15258469)
- CD40 protein affects the reaction [Curcumin inhibits the reaction [Lipopolysaccharides results in increased apoptotic process]], in Myocytes, Cardiac, Cell Line (PMID 35549587)
- CD40 protein affects the reaction [Lipopolysaccharides results in increased apoptotic process], in Myocytes, Cardiac, Cell Line (PMID 35549587)
- CD40 protein affects the reaction [MIR16-2 inhibits the reaction [Lipopolysaccharides results in increased apoptotic process]], in Myocytes, Cardiac, Cell Line (PMID 31777165)
- Curcumin inhibits the reaction [Lipopolysaccharides results in increased apoptotic process], in Myocytes, Cardiac, Cell Line (PMID 35549587)
- DAPK1 protein inhibits the reaction [MIR141 inhibits the reaction [Lipopolysaccharides results in increased apoptotic process]], in Heart Ventricles, Myocytes, Cardiac, Cells, Cultured (PMID 34289745)
- DAPK1 protein promotes the reaction [Lipopolysaccharides results in increased apoptotic process], in Heart Ventricles, Myocytes, Cardiac, Cells, Cultured (PMID 34289745)
- ethyl 6-(N-(2-chloro-4-fluorophenyl)sulfamoyl)cyclohex-1-ene-1-carboxylate inhibits the reaction [Lipopolysaccharides results in increased apoptotic process], in Portal Vein, Endothelium (PMID 33677747)
- ferulic acid inhibits the reaction [Lipopolysaccharides results in increased apoptotic process], in Pulmonary Artery, Endothelial Cells (PMID 35110471)
- ginsenoside Rg1 inhibits the reaction [Lipopolysaccharides results in increased apoptotic process], in Myocytes, Cardiac, Cell Line (PMID 34859534)
- HBEGF protein inhibits the reaction [Lipopolysaccharides results in increased apoptotic process], in Intestines (PMID 16567187)
- Honghua extract, Carthamus tinctorius inhibits the reaction [Lipopolysaccharides results in increased apoptotic process], in Embryo, Mammalian, Heart, Myoblasts, Cell Line (PMID 31486215)
- ICAM1 protein affects the reaction [Curcumin inhibits the reaction [Lipopolysaccharides results in increased apoptotic process]], in Myocytes, Cardiac, Cell Line (PMID 35549587)
- ICAM1 protein affects the reaction [Lipopolysaccharides results in increased apoptotic process], in Myocytes, Cardiac, Cell Line (PMID 35549587)
- Lidocaine inhibits the reaction [Lipopolysaccharides results in increased apoptotic process], in Pulmonary Alveoli, Cells, Cultured (PMID 16706124)
- [Lipopolysaccharides co-treated with Cycloheximide] results in increased apoptotic process, in Hepatocytes, Cell Line, Tumor (PMID 15258469)
- [Lipopolysaccharides co-treated with TNF co-treated with Cycloheximide] results in increased apoptotic process, in Hepatocytes, Cell Line, Tumor (PMID 15258469)
- [Lipopolysaccharides co-treated with TNF] results in increased apoptotic process, in Hepatocytes, Cell Line, Tumor (PMID 15258469)
- Lipopolysaccharides results in decreased apoptotic process, in Liver, Cell Line (PMID 39031462)
- [Lipopolysaccharides results in increased abundance of Nitric Oxide] which results in increased apoptotic process, in Pulmonary Artery, Muscle, Smooth, Vascular, Cells, Cultured (PMID 9758726)
- Lipopolysaccharides results in increased apoptotic process, in Neurons, Cells, Cultured (PMID 15485488)
- Lipopolysaccharides results in increased apoptotic process, in Cells, Cultured, Myocytes, Smooth Muscle (PMID 9409811)
- Lipopolysaccharides results in increased apoptotic process, in Myocytes, Cardiac (PMID 12575980)
- Lipopolysaccharides results in increased apoptotic process, in Myocytes, Cardiac, Cells, Cultured (PMID 12575980)
- Lipopolysaccharides results in increased apoptotic process, in Intestines (PMID 16567187)
- Lipopolysaccharides results in increased apoptotic process, in Macrophages (PMID 7534305)
- Lipopolysaccharides results in increased apoptotic process, in Pulmonary Alveoli, Cells, Cultured (PMID 16706124)
- Lipopolysaccharides results in increased apoptotic process, in Liver (PMID 24803807)
- Lipopolysaccharides results in increased apoptotic process, in Myocytes, Cardiac, Cell Line (PMID 31777165, 34859534, 35549587)
- Lipopolysaccharides results in increased apoptotic process, in Embryo, Mammalian, Heart, Myoblasts, Cell Line (PMID 31486215)
- Lipopolysaccharides results in increased apoptotic process, in Portal Vein, Endothelium (PMID 33677747)
- Lipopolysaccharides results in increased apoptotic process, in Pulmonary Artery, Endothelial Cells (PMID 35110471)
- Lipopolysaccharides results in increased apoptotic process, in Heart Ventricles, Myocytes, Cardiac, Cells, Cultured (PMID 34289745)
- Minocycline inhibits the reaction [Lipopolysaccharides results in increased apoptotic process], in Neurons, Cells, Cultured (PMID 15485488)
- MIR141 inhibits the reaction [Lipopolysaccharides results in increased apoptotic process], in Heart Ventricles, Myocytes, Cardiac, Cells, Cultured (PMID 34289745)
- MIR16-2 inhibits the reaction [Lipopolysaccharides results in increased apoptotic process], in Myocytes, Cardiac, Cell Line (PMID 31777165)
- MIR17 mRNA affects the reaction [ferulic acid inhibits the reaction [Lipopolysaccharides results in increased apoptotic process]], in Pulmonary Artery, Endothelial Cells (PMID 35110471)
- Nicotine inhibits the reaction [Lipopolysaccharides results in increased apoptotic process], in Myocytes, Cardiac (PMID 12575980)
- PTEN protein inhibits the reaction [ferulic acid inhibits the reaction [Lipopolysaccharides results in increased apoptotic process]], in Pulmonary Artery, Endothelial Cells (PMID 35110471)
- SREBF2 protein affects the reaction [Lipopolysaccharides results in increased apoptotic process], in Portal Vein, Endothelium (PMID 33677747)
- TNF protein affects the reaction [Lipopolysaccharides results in increased apoptotic process], in Liver (PMID 24803807)
- Cholecalciferol inhibits the reaction [Lipopolysaccharides results in increased astrocyte activation], in Astrocytes (PMID 28430709)
- Lipopolysaccharides results in increased astrocyte activation, in Astrocytes (PMID 28430709)
- Lipopolysaccharides results in increased autophagic cell death, in Kidney (PMID 24973090)
- Sialic Acids inhibits the reaction [Lipopolysaccharides results in increased autophagic cell death], in Kidney (PMID 24973090)
- Lipopolysaccharides results in increased autophagy, in Nucleus Pulposus, Cells, Cultured (PMID 37654027)
- TNFRSF8 protein affects the reaction [[Tobacco Smoke Pollution co-treated with Lipopolysaccharides] results in increased blood vessel remodeling], in Lung (PMID 29984229)
- [Tobacco Smoke Pollution co-treated with Lipopolysaccharides] results in increased blood vessel remodeling, in Lung (PMID 29984229)
- Honghua extract, Carthamus tinctorius inhibits the reaction [Lipopolysaccharides results in increased cardiac muscle hypertrophy], in Heart, Myoblasts, Cell Line (PMID 31714667)
- Lipopolysaccharides results in increased cardiac muscle hypertrophy, in Heart, Myoblasts, Cell Line (PMID 31714667)
- Acetylcysteine inhibits the reaction [[Lipopolysaccharides co-treated with IL13 protein] results in increased cell death], in Microglia, Cells, Cultured (PMID 25715797)
- Albuterol inhibits the reaction [Lipopolysaccharides results in increased cell death], in Retina, Cells, Cultured (PMID 12967722)
- Betaxolol inhibits the reaction [Lipopolysaccharides results in increased cell death], in Retina, Cells, Cultured (PMID 12967722)
- Butylated Hydroxyanisole inhibits the reaction [[Lipopolysaccharides co-treated with IL13 protein] results in increased cell death], in Microglia, Cells, Cultured (PMID 25715797)
- caffeic acid inhibits the reaction [Lipopolysaccharides results in increased cell death], in Substantia Nigra, Neurons (PMID 18760329)
- cobaltiprotoporphyrin inhibits the reaction [[Lipopolysaccharides co-treated with IL13 protein] results in increased cell death], in Microglia, Cells, Cultured (PMID 25715797)
- Dexamethasone inhibits the reaction [Lipopolysaccharides results in increased cell death], in Retina, Cells, Cultured (PMID 12967722)
- ICI 118551 inhibits the reaction [Lipopolysaccharides results in increased cell death], in Retina, Cells, Cultured (PMID 12967722)
- Indomethacin inhibits the reaction [Lipopolysaccharides results in increased cell death], in Retina, Cells, Cultured (PMID 12967722)
- Isoproterenol inhibits the reaction [Lipopolysaccharides results in increased cell death], in Retina, Cells, Cultured (PMID 12967722)
- [Lipopolysaccharides co-treated with IL13 protein] results in increased cell death, in Microglia, Cells, Cultured (PMID 25715797)
- Lipopolysaccharides results in increased cell death, in Retina, Cells, Cultured (PMID 12967722)
- Lipopolysaccharides results in increased cell death, in Substantia Nigra, Neurons (PMID 18760329)
- Lipopolysaccharides results in increased cell death, in Astrocytes, Cells, Cultured (PMID 16842873)
- Meloxicam inhibits the reaction [Lipopolysaccharides results in increased cell death], in Substantia Nigra, Neurons (PMID 18760329)
- Metipranolol inhibits the reaction [Lipopolysaccharides results in increased cell death], in Retina, Cells, Cultured (PMID 12967722)
- Nifedipine inhibits the reaction [Lipopolysaccharides results in increased cell death], in Retina, Cells, Cultured (PMID 12967722)
- Norepinephrine inhibits the reaction [Lipopolysaccharides results in increased cell death], in Retina, Cells, Cultured (PMID 12967722)
- phenidone inhibits the reaction [Lipopolysaccharides results in increased cell death], in Substantia Nigra, Neurons (PMID 18760329)
- TG4-155 inhibits the reaction [[Lipopolysaccharides co-treated with IL13 protein] results in increased cell death], in Microglia, Cells, Cultured (PMID 25715797)
- Timolol inhibits the reaction [Lipopolysaccharides results in increased cell death], in Retina, Cells, Cultured (PMID 12967722)
- tricarbonyldichlororuthenium (II) dimer inhibits the reaction [[Lipopolysaccharides co-treated with IL13 protein] results in increased cell death], in Microglia, Cells, Cultured (PMID 25715797)
- tryptophyl-glutamyl-histidyl-aspartic acid analog inhibits the reaction [[Lipopolysaccharides co-treated with IL13 protein] results in increased cell death], in Microglia, Cells, Cultured (PMID 25715797)
- Chlorpyrifos inhibits the reaction [Lipopolysaccharides results in increased cell growth], in Astrocytes, Cells, Cultured (PMID 30236991)
- Lipopolysaccharides results in increased cell growth, in Astrocytes, Cells, Cultured (PMID 30236991)
- Lipopolysaccharides results in increased cell migration, in Heart, Fibroblasts, Cells, Cultured (PMID 30980805)
- [[Tobacco Smoke Pollution co-treated with Lipopolysaccharides] results in increased inflammatory response] which results in increased cell migration, in Lung (PMID 29984229)
- U 0126 inhibits the reaction [Lipopolysaccharides results in increased cell migration], in Heart, Fibroblasts, Cells, Cultured (PMID 30980805)
- Chlorpyrifos inhibits the reaction [Lipopolysaccharides results in increased cell population proliferation], in Astrocytes, Cells, Cultured (PMID 30236991)
- Lactulose inhibits the reaction [[Thioacetamide co-treated with Galactosamine co-treated with Lipopolysaccharides] results in increased cell population proliferation], in Liver (PMID 36414212)
- Lipopolysaccharides results in increased cell population proliferation, in T-Lymphocytes (PMID 8771374)
- Lipopolysaccharides results in increased cell population proliferation, in Brain, Microglia, Cells, Cultured (PMID 28693884)
- Lipopolysaccharides results in increased cell population proliferation, in Astrocytes, Cells, Cultured (PMID 30236991)
- qingdu inhibits the reaction [[Thioacetamide co-treated with Galactosamine co-treated with Lipopolysaccharides] results in increased cell population proliferation], in Liver (PMID 36414212)
- [Rutin co-treated with Lipopolysaccharides] results in increased cell population proliferation, in Brain, Microglia, Cells, Cultured (PMID 28693884)
- [Thioacetamide co-treated with Galactosamine co-treated with Lipopolysaccharides] results in increased cell population proliferation, in Liver (PMID 36414212)
- 2-(4-morpholinyl)-8-phenyl-4H-1-benzopyran-4-one inhibits the reaction [ginsenoside Rg1 inhibits the reaction [[Lipopolysaccharides affects cellular calcium ion homeostasis] which results in increased abundance of Calcium]], in Myocytes, Cardiac, Cell Line, Mitochondria (PMID 34859534)
- 3-(5-(2,3-dichlorophenyl)-1H-tetrazol-1-yl)methylpyridine inhibits the reaction [ginsenoside Rg1 inhibits the reaction [[Lipopolysaccharides affects cellular calcium ion homeostasis] which results in increased abundance of Calcium]], in Myocytes, Cardiac, Cell Line, Mitochondria (PMID 34859534)
- ginsenoside Rg1 inhibits the reaction [[Lipopolysaccharides affects cellular calcium ion homeostasis] which results in increased abundance of Calcium], in Myocytes, Cardiac, Cell Line, Mitochondria (PMID 34859534)
- Lipopolysaccharides affects cellular calcium ion homeostasis, in Myocytes, Cardiac, Cell Line, Mitochondria (PMID 34859534)
- [Lipopolysaccharides affects cellular calcium ion homeostasis] which results in increased abundance of Calcium, in Myocytes, Cardiac, Cell Line, Mitochondria (PMID 34859534)
- 2-(4-morpholinyl)-8-phenyl-4H-1-benzopyran-4-one inhibits the reaction [Honghua extract, Carthamus tinctorius inhibits the reaction [Lipopolysaccharides results in decreased cellular metabolic process]], in Embryo, Mammalian, Heart, Myoblasts, Cell Line (PMID 31486215)
- Acetylcysteine inhibits the reaction [Lipopolysaccharides results in decreased cellular metabolic process], in Liver, Cell Line (PMID 39031462)
- ATG5 protein affects the reaction [Lipopolysaccharides results in decreased cellular metabolic process], in Nucleus Pulposus, Cells, Cultured (PMID 37654027)
- benzyloxycarbonyl-isoleucyl-glutamyl-threonyl-aspartic acid fluoromethyl ketone inhibits the reaction [Lipopolysaccharides results in decreased cellular metabolic process], in Liver, Cell Line (PMID 39031462)
- CD40 protein affects the reaction [Curcumin inhibits the reaction [Lipopolysaccharides results in decreased cellular metabolic process]], in Myocytes, Cardiac, Cell Line (PMID 35549587)
- CD40 protein affects the reaction [Lipopolysaccharides results in decreased cellular metabolic process], in Myocytes, Cardiac, Cell Line (PMID 35549587)
- CD40 protein affects the reaction [MIR16-2 inhibits the reaction [Lipopolysaccharides results in decreased cellular metabolic process]], in Myocytes, Cardiac, Cell Line (PMID 31777165)
- Curcumin inhibits the reaction [Lipopolysaccharides results in decreased cellular metabolic process], in Myocytes, Cardiac, Cell Line (PMID 35549587)
- DAPK1 protein inhibits the reaction [MIR141 inhibits the reaction [Lipopolysaccharides results in decreased cellular metabolic process]], in Heart Ventricles, Myocytes, Cardiac, Cells, Cultured (PMID 34289745)
- DAPK1 protein promotes the reaction [Lipopolysaccharides results in decreased cellular metabolic process], in Heart Ventricles, Myocytes, Cardiac, Cells, Cultured (PMID 34289745)
- ginsenoside Rg1 inhibits the reaction [Lipopolysaccharides results in decreased cellular metabolic process], in Myocytes, Cardiac, Cell Line (PMID 34859534)
- Honghua extract, Carthamus tinctorius inhibits the reaction [Lipopolysaccharides results in decreased cellular metabolic process], in Embryo, Mammalian, Heart, Myoblasts, Cell Line (PMID 31486215)
- ICAM1 protein affects the reaction [Lipopolysaccharides results in decreased cellular metabolic process], in Myocytes, Cardiac, Cell Line (PMID 35549587)
- Lipopolysaccharides results in decreased cellular metabolic process, in Myocytes, Cardiac, Cell Line (PMID 31777165, 34859534, 35549587)
- Lipopolysaccharides results in decreased cellular metabolic process, in Embryo, Mammalian, Heart, Myoblasts, Cell Line (PMID 31486215)
- Lipopolysaccharides results in decreased cellular metabolic process, in PC12 Cells (PMID 30084861)
- Lipopolysaccharides results in decreased cellular metabolic process, in Liver, Cell Line (PMID 39031462)
- Lipopolysaccharides results in decreased cellular metabolic process, in Nucleus Pulposus, Cells, Cultured (PMID 37654027)
- Lipopolysaccharides results in decreased cellular metabolic process, in Embryo, Mammalian, Myocardium, Cell Line (PMID 37671635)
- Lipopolysaccharides results in decreased cellular metabolic process, in Heart Ventricles, Myocytes, Cardiac, Cells, Cultured (PMID 34289745)
- MIR141 inhibits the reaction [Lipopolysaccharides results in decreased cellular metabolic process], in Heart Ventricles, Myocytes, Cardiac, Cells, Cultured (PMID 34289745)
- MIR16-2 inhibits the reaction [Lipopolysaccharides results in decreased cellular metabolic process], in Myocytes, Cardiac, Cell Line (PMID 31777165)
- MW167 inhibits the reaction [Lipopolysaccharides results in decreased cellular metabolic process], in Embryo, Mammalian, Myocardium, Cell Line (PMID 37671635)
- N-(1,2,3,5,6,7-hexahydro-S-indacen-4-ylcarbamoyl)-4-(2-hydroxy-2-propanyl)-2-furansulfonamide inhibits the reaction [Lipopolysaccharides results in decreased cellular metabolic process], in Nucleus Pulposus, Cells, Cultured (PMID 37654027)
- pepstatin inhibits the reaction [Lipopolysaccharides results in decreased cellular metabolic process], in Liver, Cell Line (PMID 39031462)
- SD 1029 inhibits the reaction [MW167 inhibits the reaction [Lipopolysaccharides results in decreased cellular metabolic process]], in Embryo, Mammalian, Myocardium, Cell Line (PMID 37671635)
- tyrphostin AG 1024 inhibits the reaction [Honghua extract, Carthamus tinctorius inhibits the reaction [Lipopolysaccharides results in decreased cellular metabolic process]], in Embryo, Mammalian, Heart, Myoblasts, Cell Line (PMID 31486215)
- Lipopolysaccharides results in decreased cellular oxygen homeostasis, in Blood (PMID 32147387)
- [Lipopolysaccharides results in decreased cellular oxygen homeostasis] which results in decreased abundance of Oxygen, in Blood (PMID 32147387)
- [Lipopolysaccharides co-treated with Isoniazid] results in increased cholesterol biosynthetic process, in Liver (PMID 25331106)
- ethyl 6-(N-(2-chloro-4-fluorophenyl)sulfamoyl)cyclohex-1-ene-1-carboxylate inhibits the reaction [[Lipopolysaccharides affects cholesterol metabolic process] which results in increased abundance of Cholesterol], in Portal Vein, Endothelium (PMID 33677747)
- Lipopolysaccharides affects cholesterol metabolic process, in Portal Vein, Endothelium (PMID 33677747)
- [Lipopolysaccharides affects cholesterol metabolic process] which results in increased abundance of Cholesterol, in Portal Vein, Endothelium (PMID 33677747)
- SREBF2 protein affects the reaction [[Lipopolysaccharides affects cholesterol metabolic process] which results in increased abundance of Cholesterol], in Portal Vein, Endothelium (PMID 33677747)
- Lipopolysaccharides results in decreased cholinesterase activity, in Blood, Serum (PMID 39083929)
- [[Lipopolysaccharides results in increased positive regulation of neuroinflammatory response] which results in increased expression of ARC mRNA] which results in decreased cognition, in Brain, Hippocampus, Dentate Gyrus (PMID 15659610)
- Lactulose inhibits the reaction [[Thioacetamide co-treated with Galactosamine co-treated with Lipopolysaccharides] results in increased collagen fibril organization], in Liver (PMID 36414212)
- qingdu inhibits the reaction [[Thioacetamide co-treated with Galactosamine co-treated with Lipopolysaccharides] results in increased collagen fibril organization], in Liver (PMID 36414212)
- [Thioacetamide co-treated with Galactosamine co-treated with Lipopolysaccharides] results in increased collagen fibril organization, in Liver (PMID 36414212)
- 17-(dimethylaminoethylamino)-17-demethoxygeldanamycin inhibits the reaction [Lipopolysaccharides results in increased creatine kinase activity], in Plasma (PMID 27224288)
- Lipopolysaccharides results in increased creatine kinase activity, in Plasma (PMID 27224288)
- Quercetin inhibits the reaction [17-(dimethylaminoethylamino)-17-demethoxygeldanamycin inhibits the reaction [Lipopolysaccharides results in increased creatine kinase activity]], in Plasma (PMID 27224288)
- Curcumin inhibits the reaction [[Lipopolysaccharides co-treated with Tobacco Smoke Pollution] results in decreased cytochrome-c oxidase activity], in Muscle, Skeletal, Mitochondria (PMID 28951138)
- [Lipopolysaccharides co-treated with Tobacco Smoke Pollution] results in decreased cytochrome-c oxidase activity, in Muscle, Skeletal, Mitochondria (PMID 28951138)
- Lipopolysaccharides results in increased cytokine production involved in inflammatory response, in Lung, Cell Line (PMID 35279615)
- loganin inhibits the reaction [Lipopolysaccharides results in increased cytokine production involved in inflammatory response], in Lung, Cell Line (PMID 35279615)
- morroniside inhibits the reaction [Lipopolysaccharides results in increased cytokine production involved in inflammatory response], in Lung, Cell Line (PMID 35279615)
- dexamethasone 21-phosphate inhibits the reaction [Lipopolysaccharides results in increased cytolysis], in Lung, Alveolar Epithelial Cells (PMID 36996615)
- Honghua extract, Carthamus tinctorius inhibits the reaction [Lipopolysaccharides results in increased cytolysis], in Embryo, Mammalian, Heart, Myoblasts, Cell Line (PMID 31486215)
- Lipopolysaccharides results in increased cytolysis, in Embryo, Mammalian, Heart, Myoblasts, Cell Line (PMID 31486215)
- Lipopolysaccharides results in increased cytolysis, in Lung, Alveolar Epithelial Cells (PMID 36996615)
- andrographolide inhibits the reaction [[Lipopolysaccharides results in increased detection of oxidative stress] which results in decreased abundance of Glutathione], in Aorta (PMID 38229310)
- andrographolide inhibits the reaction [[Lipopolysaccharides results in increased detection of oxidative stress] which results in increased abundance of Malondialdehyde], in Aorta (PMID 38229310)
- andrographolide inhibits the reaction [[Lipopolysaccharides results in increased detection of oxidative stress] which results in increased abundance of Reactive Oxygen Species], in Aorta (PMID 38229310)
- ganoderic acid A inhibits the reaction [[Lipopolysaccharides results in increased detection of oxidative stress] which results in increased abundance of Malondialdehyde], in Serum (PMID 39111524)
- Lipopolysaccharides results in increased detection of oxidative stress, in Aorta (PMID 38229310)
- Lipopolysaccharides results in increased detection of oxidative stress, in Serum (PMID 39111524)
- [Lipopolysaccharides results in increased detection of oxidative stress] which results in decreased abundance of Glutathione, in Aorta (PMID 38229310)
- [Lipopolysaccharides results in increased detection of oxidative stress] which results in increased abundance of Malondialdehyde, in Aorta (PMID 38229310)
- [Lipopolysaccharides results in increased detection of oxidative stress] which results in increased abundance of Malondialdehyde, in Serum (PMID 39111524)
- [Lipopolysaccharides results in increased detection of oxidative stress] which results in increased abundance of Reactive Oxygen Species, in Aorta (PMID 38229310)
- Lipopolysaccharides results in increased D-glutamyltransferase activity, in Blood, Serum (PMID 39083929)
- Lipopolysaccharides results in increased ER overload response, in Kidney (PMID 24973090)
- Sialic Acids inhibits the reaction [Lipopolysaccharides results in increased ER overload response], in Kidney (PMID 24973090)
- Lipopolysaccharides results in decreased extrinsic apoptotic signaling pathway, in Liver, Cell Line (PMID 39031462)
- ganoderic acid A inhibits the reaction [Lipopolysaccharides results in increased fat cell proliferation], in Femur, Cancellous Bone, Adipocytes (PMID 39111524)
- Lipopolysaccharides results in increased fat cell proliferation, in Femur, Cancellous Bone, Adipocytes (PMID 39111524)
- [Lipopolysaccharides affects mitotic cell cycle process] which results in decreased G0 to G1 transition, in Liver, Cell Line (PMID 39031462)
- Lipopolysaccharides results in decreased glomerular filtration, in Kidney (PMID 18091574)
- [17-(dimethylaminoethylamino)-17-demethoxygeldanamycin co-treated with Lipopolysaccharides] results in increased glutathione biosynthetic process, in Heart Ventricles, Myocardium (PMID 27224288)
- Dexamethasone inhibits the reaction [Lipopolysaccharides results in decreased glutathione biosynthetic process], in Lung (PMID 26360969)
- [Diclofenac co-treated with Lipopolysaccharides] results in decreased glutathione biosynthetic process, in Liver (PMID 23208430)
- Lipopolysaccharides results in decreased glutathione biosynthetic process, in Lung (PMID 26360969)
- Riboflavin inhibits the reaction [Lipopolysaccharides results in decreased glutathione biosynthetic process], in Lung (PMID 26360969)
- coenzyme Q10 inhibits the reaction [Lipopolysaccharides affects glutathione metabolic process], in Brain (PMID 11401418)
- coenzyme Q10 inhibits the reaction [[Lipopolysaccharides affects glutathione metabolic process] which results in decreased abundance of Glutathione], in Brain (PMID 11401418)
- gossypin inhibits the reaction [[Lipopolysaccharides affects glutathione metabolic process] which results in decreased abundance of Glutathione] (PMID 37148149)
- Lipopolysaccharides affects glutathione metabolic process, in Brain (PMID 11401418)
- Lipopolysaccharides affects glutathione metabolic process (PMID 37148149)
- [Lipopolysaccharides affects glutathione metabolic process] which results in decreased abundance of Glutathione, in Brain (PMID 11401418)
- [Lipopolysaccharides affects glutathione metabolic process] which results in decreased abundance of Glutathione (PMID 37148149)
- Curcumin inhibits the reaction [[Lipopolysaccharides co-treated with Tobacco Smoke Pollution] results in decreased glutathione peroxidase activity], in Muscle, Skeletal, Mitochondria (PMID 28951138)
- [Lipopolysaccharides co-treated with Tobacco Smoke Pollution] results in decreased glutathione peroxidase activity, in Muscle, Skeletal, Mitochondria (PMID 28951138)
